Category: P2X receptors
Organism: Homo sapiens
Source: scConnect, family

Members (7):
1. P2RX1, P2RX2, P2RX3, P2RX4, P2RX5, P2RX6, P2RX7